# C1y-C7x:N4y+*-*+O6a:C1x+O2x-C1x+O7x
KEGG reaction class RC00729 (atom-type changes at the reaction centre, the different atoms and the matched atoms)

[Substrate-product pairs]
  Deoxyuridine / Deoxyribonolactone

[Reactions]
  Deoxyuridine + 2-Oxoglutarate + Oxygen <=> Deoxyribonolactone + Uracil + Succinate + CO2 (R02486)
